HK2: pathway-derived functional interactions
Reactome functional interaction network. Organism: Homo sapiens.

HK2 is acted on by [expression control] SP1, TFAP2A.